Embryonic heart tube left/right pattern formation enabled by mmp21 Drer
GO-CAM causal activity model. Organism: Danio rerio.
Gene products: mmp21

Activities:
1. activity of mmp21 [PMID 36123719]
   is causally upstream of or within embryonic heart tube left/right pattern formation [PMID 36123719]
2. activity of mmp21 [PMID 36123719]
   is causally upstream of or within regulation of heart looping [PMID 36123719]